Processing or protecting stalled replication forks

Organism: Plasmodium falciparum 3D7
Source: Malaria Parasite Metabolic Pathways (MPMP)

Category: Genetic Information Processing > Replication

Proteins in the map:
- BARD1: PF3D7_1423100 (ankyrin-repeat protein, putative)
- BRCA1: PF3D7_0219600 (replication factor c subunit 1)
- BRCA2: PF3D7_1328200 (conserved Plasmodium protein, unknown function)
- CHD4 (EC 3.6.4.12): PF3D7_1023900 (SNF2 helicase, putative chromodomain-helicase-DNA-binding protein 1 homolog, putative)
- DNA2 (EC 3.6.4.12): PF3D7_1106700 (DNA replication ATP-dependent helicase/nuclease dna2, putative)
- EXO1 (EC 3.1.16.1): PF3D7_0725000 (exonuclease I, putative)
- FANCJ (EC 3.6.4.12): PF3D7_1408400 (FANCJ-like helicase, putative)
- HLTF (EC 3.6.4.12): PF3D7_1343400 (DNA repair protein RAD5, putative)
- MLL4 (EC 2.1.1.43): PF3D7_0629700 (SET domain protein, putative)
- MRE11 (EC 3.1.11.-): PF3D7_0107800 (double-strand break repair protein MRE11)
- MUS81: PF3D7_1449400 (crossover junction endonuclease MUS81, putative)
- RAD51: PF3D7_1107400 (DNA repair protein RAD51)
- RECQ1 (EC 3.6.4.12): PF3D7_0918600 (ATP-dependent DNA helicase Q1; bloom protein homolog)
- SAMHD1 (EC 3.1.4.17): PF3D7_1239000 (HD superfamily phosphohydrolase protein)
- SMARCAL1 (EC 3.6.4.12): PF3D7_1357500 (DNA helicase, putative)
